TRNA-queuosine biosynthesis in Salmonella heidelberg (strain SL476)

Class: tRNA modification

Member: S-adenosylmethionine:tRNA ribosyltransferase-isomerase, gene queA (SeHA_C0504), UniProt B4T8P4, EC 2.4.99.17
  7-aminomethyl-7-carbaguanosine(34) in tRNA + S-adenosyl-L-methionine = epoxyqueuosine(34) in tRNA + adenine + L-methionine + 2 H(+) [RHEA:32155]
  Location: Cytoplasm
  Evidence for the pathway: by sequence model
Member: NADPH-dependent 7-cyano-7-deazaguanine reductase, gene queF (SeHA_C3175), UniProt B4TG16, EC 1.7.1.13
  7-aminomethyl-7-carbaguanine + 2 NADP(+) = 7-cyano-7-carbaguanine + 2 NADPH + 3 H(+) [RHEA:13409]
  Location: Cytoplasm
  Evidence for the pathway: by sequence model
Member: Queuine tRNA-ribosyltransferase, gene tgt (SeHA_C0505), UniProt B4T8P5, EC 2.4.2.29
  7-aminomethyl-7-carbaguanine + guanosine(34) in tRNA = 7-aminomethyl-7-carbaguanosine(34) in tRNA + guanine [RHEA:24104]
  Cofactors: Zn(2+)
  Function: Catalyzes the base-exchange of a guanine (G) residue with the queuine precursor 7-aminomethyl-7-deazaguanine (PreQ1) at position 34 (anticodon wobble position) in tRNAs with GU(N) anticodons (tRNA-Asp, -Asn, -His and -Tyr). Catalysis occurs through a double-displacement mechanism. The nucleophile active site attacks the C1' of nucleotide 34 to detach the guanine base from the RNA, forming a covalent enzyme-RNA intermediate. The proton acceptor active site deprotonates the incoming PreQ1, allowing a nucleophilic attack on the C1' of the ribose to form the product. After dissociation, two additional enzymatic reactions on the tRNA convert PreQ1 to queuine (Q), resulting in the hypermodified nucleoside queuosine (7-(((4,5-cis-dihydroxy-2-cyclopenten-1-yl)amino)methyl)-7-deazaguanosine).
  Evidence for the pathway: by sequence model
